Ortholog: sulfur dioxygenase
KEGG ortholog K17725
Symbol: ETHE1
EC: 1.13.11.18

Reactions catalysed
- S-Sulfanylglutathione + Oxygen + H2O <=> Glutathione + Sulfite (R08678)

Pathways
- Sulfur metabolism (map00920)
- Metabolic pathways (map01100)
- Microbial metabolism in diverse environments (map01120)

Diseases
- Ethylmalonic encephalopathy (H01249)

Functional classification
- KEGG Orthology (KO) > Brite Hierarchies > Protein families: genetic information processing > Mitochondrial biogenesis
- Enzymes > 1. Oxidoreductases > 1.13  Acting on single donors with incorporation of molecular oxygen (oxygenases) > 1.13.11  With incorporation of two atoms of oxygen > 1.13.11.18  persulfide dioxygenase
- Mitochondrial biogenesis > Mitochondrial protein import machinery > Matrix > Other matrix factors

Genes in model organisms
- Homo sapiens (human): ETHE1
- Mus musculus (house mouse): Ethe1
- Drosophila melanogaster (fruit fly): CG30022, sprt
- Caenorhabditis elegans (nematode): ethe-1
- Arabidopsis thaliana (thale cress): GLY3
- Rattus norvegicus (rat): Ethe1
- Danio rerio (zebrafish): ethe1
- Oryza sativa japonica (Japanese rice): 4326319

Cross-references
- GO: 0050313

References
- Kabil O and Banerjee R. Characterization of patient mutations in human persulfide dioxygenase (ETHE1) involved in H2S catabolism. J Biol Chem 287:44561-7 (2012) doi:10.1074/jbc.M112.407411
